RETSAT (Homo sapiens): relations recorded in HumanCyc
These relations were computed from reaction records, so a cited paper may support only one of the underlying steps.

RETSAT catalyses a step that follows the step catalysed by CH25H [PMID 9852097]; COQ7 [PMID 10501970]; DIO1; DIO2 [PMID 10403186, 11108274, 12586771, 18339710, 18821722]; DIO3 [PMID 7593630, 12586771, 12746313, 18339710, 18821722]; MOCOS; MOCS1; PTGS1 [PMID 1907252]; PTGS2 [PMID 7568157, 12391014, 15753205, 16373578]; SCLY; TYR [PMID 11171088]; TYRP1.
RETSAT catalyses a step that precedes the step catalysed by ADH7; CH25H [PMID 9852097]; COQ7 [PMID 10501970]; DIO1; DIO2 [PMID 10403186, 11108274, 12586771, 18339710, 18821722]; DIO3 [PMID 7593630, 12586771, 12746313, 18339710, 18821722]; HSD17B6; MOCOS; MOCS1; PTGS1 [PMID 1907252]; PTGS2 [PMID 7568157, 12391014, 15753205, 16373578]; RBP1 [PMID 7199377]; RBP2 [PMID 1542003]; RBP4 [PMID 2444024]; RBP5; RDH16 [PMID 9677409]; SCLY; SDR16C5 [PMID 18926804]; TYR [PMID 11171088]; TYRP1.
RETSAT controls consumption of acceptor; all-trans-13,14-dihydroretinol.
RETSAT controls production of all-trans-retinol; hydrogen donor.